tgfbi (ZFIN:ZDB-GENE-030131-73)
GO-CAM causal activity model. Organism: Danio rerio.

Annotated activities:
- tgfbi acts causally upstream of or within cellular response to xenobiotic stimulus [PMID 18618001]
- tgfbi acts causally upstream of or within muscle cell development [PMID 19097068]